RHOH: innate immunity interactions
Curated in InnateDB. Organism: Homo sapiens.

- ARHGDIA interacts with RHOH (physical association). affinity chromatography technology, PMID 11809807; two hybrid, PMID 11368848